Caption: The possible schematic illustration for the contact killing mechanism of Cu-HEAs. (EMP, Embden-Meyerhof-Pranas pathway; PPP, pentose phosphate pathway; TCA, tricarboxylic acid cycle; PTS, phosphotransferase system).
Paper: Enhanced antibacterial behavior of a novel Cu-bearing high-entropy alloy. Guangyu Ren, et al. J Mater Sci Technol. 2022 Aug 1;117:158-166. PMC8821043, F10
Pathway figure: Enhanced antibacterial behavior of a novel Cu-bearing high-entropy alloy
